MIR17HG (miR-17-92 cluster host gene (non-protein coding))
Signalling relations curated in SPIKE. Organism: Homo sapiens.

Upstream: MYC activates (+) MIR17HG by transcription regulation. MYC putative target genes [Wong 2010, PMID 20406979] [Zeller 2006, PMID 17093053]
Upstream: TP53 inhibits (-) MIR17HG by transcription regulation [Yan 2009, PMID 19696742] [Suzuki 2011, PMID 20876186]
Upstream: E2F3 activates (+) MIR17HG by transcription regulation [Sylvestre 2007, PMID 17135249]
Upstream: E2F2 activates (+) MIR17HG by transcription regulation [Sylvestre 2007, PMID 17135249]
Upstream: E2F1 activates (+) MIR17HG by transcription regulation [Sylvestre 2007, PMID 17135249]
Downstream: MIR17HG inhibits (-) E2F1 by mrna stability [Sylvestre 2007, PMID 17135249] [Wan 2011, PMID 21741842]
Downstream: MIR17HG inhibits (-) CDKN1A by mrna stability [Wong 2010, PMID 20406979]